A KEGG ortholog group

[Functional classification]
KEGG Orthology (KO) > Brite Hierarchies > Protein families: metabolism > Peptidases and inhibitors
Peptidases and inhibitors > Metallo peptidases > Family M12: astacin/adamalysin family

This ortholog is a disintegrin and metalloproteinase with thrombospondin motifs 7.
KEGG ortholog K08622
Symbol: ADAMTS7
EC: 3.4.24.-

[Genes in model organisms]
Homo sapiens (human): ADAMTS7
Mus musculus (house mouse): Adamts7
Rattus norvegicus (rat): Adamts7
Danio rerio (zebrafish): adamts7

[References]
Jones GC and Riley GP. ADAMTS proteinases: a multi-domain, multi-functional family with roles in extracellular matrix turnover and arthritis. Arthritis Res Ther 7:160-9 (2005) doi:10.1186/ar1783
Liu CJ et al. ADAMTS-7: a metalloproteinase that directly binds to and degrades cartilage oligomeric matrix protein. FASEB J 20:988-90 (2006) doi:10.1096/fj.05-3877fje
